MNXR203752: reaction in the MetaNetX namespace

Reaction: 2-oxo-ethenoguanine + H2O2 = 1,N(2)-ethenoguanine + O2 + H2O
Mass and charge balanced.
Compounds:
- 2-oxo-ethenoguanine (MNXM1412681; chebi:233226), C7H5N5O2, charge 0, SMILES O=C1NC2=C(N1)C(=O)N1C=CNC1=N2
- H2O2 (MNXM732620; chebi:16240), H2O2, charge 0, SMILES [H]OO[H]
- 1,N(2)-ethenoguanine (MNXM179354; chebi:134096), C7H5N5O, charge 0, SMILES O=C1C2=C(N=C3NC=CN13)NC=N2
- O2 (MNXM735438; chebi:15379), O2, charge 0, SMILES O=O
- H2O (WATER; mnx:WATER), H2O, charge 0, SMILES [H]O[H]

The same reaction in each source database:
- Rhea 83631: 1,N(2)-ethenoguanine + O2 + H2O = 2-oxo-ethenoguanine + H2O2
